ADGRV1 (Homo sapiens): relations recorded in Comparative Toxicogenomics Database
This database curates links between chemicals and genes. Its gene-to-gene pairs are inferred by rule, often only because both genes are linked to the same chemical, so the cited papers may not show a direct effect.

ADGRV1 has its expression controlled by NOG [PMID 27188386]; TGFB1 [PMID 30165855].
ADGRV1 has its state changed by AQP7 [PMID 11972053, 32406909]; AQP9 [PMID 11972053, 19341753, 32406909]; AS3MT [PMID 28537708, 32406909]; CTSL [PMID 23968587, 32406909]; CXCL8 [PMID 25435355, 28238931]; GSTO1 [PMID 16930657, 32406909]; HSPA1A [PMID 25435355, 31730894]; PNP [PMID 12928150, 19248796, 32406909]; SLCO1B1 [PMID 16479312, 32406909].
ADGRV1 is affected by 17beta-estradiol [PMID 30165855]; Aflatoxin B2 alpha [PMID 30157460]; Arsenic [PMID 25304211]; CGP 52608 [PMID 28238834]; O-methyleugenol [PMID 32234424]; S-(1,2-dichlorovinyl)-L-cysteine [PMID 35811015]; aflatoxin B1 [PMID 19770486, 21641981, 27153756]; arsenite(3-) [PMID 32406909]; atrazine [PMID 22378314, 25929836]; benzo[a]pyrene [PMID 19770486, 21871943, 22316170, 25435355, 27901495, 30157460 and 2 more]; benzo[e]pyrene [PMID 30157460]; bisphenol A [PMID 31601247]; bisphenol F [PMID 31601247]; calcitriol [PMID 16002434]; carbamazepine [PMID 25979313]; dorsomorphin [PMID 27188386]; doxorubicin [PMID 30031762]; folic acid [PMID 21867686]; fulvestrant [PMID 31601247]; lipopolysaccharide [PMID 35811015]; menadione [PMID 20044591]; methapyrilene [PMID 30157460]; methylmercury chloride [PMID 23179753, 26272509, 27188386, 28001369]; nickel atom [PMID 24768652, 25583101]; panobinostat [PMID 26272509, 27188386].
ADGRV1 is affected by phenylmercury acetate [PMID 26272509, 27188386]; propanal [PMID 26079696]; quercitrin [PMID 25193878]; silicon dioxide [PMID 25895662]; sodium arsenite [PMID 28595984, 34032870]; temozolomide [PMID 31758290]; thimerosal [PMID 27188386]; urethane [PMID 28818685]; valproic acid [PMID 17963808, 23179753, 24383497, 24935251, 25979313, 27188386 and 1 more]; vorinostat [PMID 27188386]; zoledronic acid [PMID 24714768].
ADGRV1 is in a complex with G3BP1; RORA.